Reaction: (5')ppPur-mRNA + GTP <-> Diphosphate + G(5')pppPur-mRNA (SABIO-RK)

Saccharomyces cerevisiae: mRNA guanylyltransferase (EC 2.7.7.50), CEG1 (Q01159). Source: Virtual high- throughput screening identifies mycophenolic acid as a novel RNA capping inhibitor (PMID 21935470).
  GTP + (5')ppPur-mRNA => Diphosphate + G(5')pppPur-mRNA; inhibited by Mycophenolic acid